MNXR203540: reaction in the MetaNetX namespace

Reaction: 3 reduced [NADPH--hemoprotein reductase] + N(1),N(5),N(10)-tris[(E)-feruloyl]spermidine + 3 O2 = 3 oxidized [NADPH--hemoprotein reductase] + N(1),N(5),N(10)-tris[(E)-5-hydroxyferuloyl]spermidine + 3 H2O
Not balanced or not checked.
Compounds:
- reduced [NADPH--hemoprotein reductase] (MNXM1090405; rheaG:11964)
- N(1),N(5),N(10)-tris[(E)-feruloyl]spermidine (MNXM1370656; chebi:232326), C37H43N3O9, charge 0, SMILES COC1=CC(/C=C/C(=O)N(CCCCNC(=O)/C=C/C2=CC(OC)=C(O)C=C2)CCCNC(=O)/C=C/C2=CC(OC)=C(O)C=C2)=CC=C1O
- O2 (MNXM735438; chebi:15379), O2, charge 0, SMILES O=O
- oxidized [NADPH--hemoprotein reductase] (MNXM1090406; rheaG:11965)
- N(1),N(5),N(10)-tris[(E)-5-hydroxyferuloyl]spermidine (MNXM1372239; chebi:232335), C37H43N3O12, charge 0, SMILES COC1=CC(/C=C/C(=O)N(CCCCNC(=O)/C=C/C2=CC(OC)=C(O)C(O)=C2)CCCNC(=O)/C=C/C2=CC(OC)=C(O)C(O)=C2)=CC(O)=C1O
- H2O (WATER; mnx:WATER), H2O, charge 0, SMILES [H]O[H]

The same reaction in each source database:
- Rhea 82279: N(1),N(5),N(10)-tris[(E)-feruloyl]spermidine + 3 reduced [NADPH--hemoprotein reductase] + 3 O2 = N(1),N(5),N(10)-tris[(E)-5-hydroxyferuloyl]spermidine + 3 oxidized [NADPH--hemoprotein reductase] + 3 H2O + 3 H(+)
